Organism: Homo sapiens
Source: CollecTRI2
Regulator class: transcription cofactor
Content: signed links from curated resources and from text mining of abstracts (ExTRI2); counts in brackets are statements of an increase or a decrease

Activated targets (9):
- AHSP (alpha hemoglobin stabilizing protein): ExTRI2; PMID 19251649
- CCL5 (C-C motif chemokine ligand 5): ExTRI2; PMID 29208683
- HDAC1 (histone deacetylase 1): ExTRI2; PMID 34925033
- GLI1 (GLI family zinc finger 1): ExTRI2; PMID 23686308, 26282181
- TERT (telomerase reverse transcriptase): ExTRI2; PMID 24705139, 17967894
- TRIAP1 (TP53 regulated inhibitor of apoptosis 1): ExTRI2 (3 up, 0 down); PMID 35955492
- HBB (hemoglobin subunit beta): ExTRI2 (3 up, 0 down); PMID 19251649
- TP53 (tumor protein p53): ExTRI2 (7 up, 0 down); PMID 35955492, 11278372, 12370832, 7761466
- SNAI1 (snail family transcriptional repressor 1): ExTRI2; PMID 27531877

Repressed targets (2):
- CASP3 (caspase 3): ExTRI2; PMID 35955492
- SPI1 (Spi-1 proto-oncogene): ExTRI2 (2 up, 2 down); PMID 28572446

Targets with no sign in the literature, given a positive sign by the database's default rules (4):
- AK6 (adenylate kinase 6): ExTRI2; PMID 16079131
- GRIN2B (glutamate ionotropic receptor NMDA type subunit 2B): ExTRI2; PMID 19275891
- SNRPD3 (small nuclear ribonucleoprotein D3 polypeptide): ExTRI2; PMID 26282201
- VASN (vasorin): ExTRI2; PMID 26282201

Regulator: TAF9 (TATA-box binding protein associated factor 9)
